Triacylglycerols are synthesized from acetyl-CoA
Curbing Lipids: Impacts ON Cancer and Viral Infection. Anika Dutta, et al. Int J Mol Sci. 2019 Feb;20(3):644. PMC6387424, F4

Triacylglycerols are synthesized from acetyl-CoA. Acetyl-coA is metabolized to malonyl-CoA via acetyl-CoA carboxylase, which in turn is converted to Palmitate, the principal product of the fatty acid synthase system in animal cells. Palmitate is lengthened to form stearate by enzyme fatty acid elongase. Stearate, a saturated fatty acid is subsequently metabolized by stearoyl-CoA desaturase enzyme, that forms a double bond in stearoyl-CoA, leading to the monounsaturated fatty acid oleic acid. Carnitine palmitoyltransferase (CPT), the enzyme in the outer mitochondrial membrane, converts long-chain acyl-CoA species to their corresponding long-chain acyl-carnitines for transport into the mitochondria. CPT induces mitochondrial β-oxidation, which is a complex pathway involving energy metabolism. FASN inhibits CPT with resultant inhibition of fatty acid oxidation. T-bar in red denotes inhibition.
